FADD as a key molecular player in cancer progression
FADD as a key molecular player in cancer progression. Ying Liu, et al. Mol Med. 2022;28:132. PMC9644706, F3

Role of FADD in cancer progression. FADD dysregulation contributes to cancer progression by various mechanisms, including crosstalk with oncogenic signaling pathway, induction of inflammation, inhibition of apoptosis, promotion of proliferation, modulation of cell cycle, and enhancement of drug resistance

Automatic matches of the figure's words to Homo sapiens gene names (unchecked): FADD, AN, BCL2
